Organism: Homo sapiens
Source: CollecTRI2
Regulator class: DNA-binding transcription factor
Content: signed links from curated resources and from text mining of abstracts (ExTRI2); counts in brackets are statements of an increase or a decrease

Activated targets (2):
- IGF1 (insulin like growth factor 1): ExTRI2; PMID 25252870
- ZBTB12 (zinc finger and BTB domain containing 12): ExTRI2; PMID 37708965

Repressed targets (6):
- BAX (BCL2 associated X, apoptosis regulator): ExTRI2; PMID 29620285
- CASP3 (caspase 3): ExTRI2; PMID 29620285
- CDH1 (cadherin 1): ExTRI2; PMID 29620285
- CDH2 (cadherin 2): ExTRI2; PMID 29620285
- PARP1 (poly(ADP-ribose) polymerase 1): ExTRI2; PMID 29620285
- VIM (vimentin): ExTRI2; PMID 29620285

Regulator: HOXA6 (homeobox A6)
